Type IB glycolipid (cpd21531) in ModelSEED biochemistry

KEGG G00039

Formed in:
- GDP-L-fucose + G00038 <=> GDP + Type IB glycolipid (rxn31302, EC 2.4.1.69)
- GDP-L-fucose + (Gal)3(Glc)1(GlcNAc)1(Cer)1 <=> GDP + Type IB glycolipid (rxn31497)
- UDP-galactose + IV2Fuc-Lc4Cer <=> UDP + Type IB glycolipid (rxn39631)
Consumed in:
- GDP-L-fucose + Type IB glycolipid <=> GDP + (Gal)3(Glc)1(GlcNAc)1(LFuc)2(Cer)1 (rxn39628)